Signed pathway graph from Reactome. Organism: Homo sapiens.

- AGL activates or gives rise to (+) GYG1; GYG2
- GYG2 activates or gives rise to (+) alpha-D-Glucose
- GYG1 activates or gives rise to (+) alpha-D-Glucose

Genes (3): AGL, GYG1, GYG2

Pathway: (1,6)-alpha-glucose residues are removed, as D-glucose, from limit dextrin by debranching enzyme